EC 3.2.1.51: alpha-L-fucosidase (BRENDA) (part 5 of 8)
Reaction: an alpha-L-fucoside + H2O = L-fucose + an alcohol

Protein in uncultured bacterium: A0A068B1E8, A0A068B2Y3, A0A068B3H5, A0A068B4L8, A0A068B4M2, A0A068B780, A0A068B783 (A0A068B1E8: soil-derived metagenome; A0A068B2Y3: mfuc5; soil-derived metagenome; A0A068B3H5: soil-derived metagenome; A0A068B4L8: soil-derived metagenome; A0A068B4M2: soil-derived metagenome; A0A068B780: soil-derived metagenome; A0A068B783: soil-derived metagenome) [Lezyk 2016]
Substrates and products in uncultured bacterium: 4-nitrophenyl alpha-L-fucopyranoside + H2O -> 4-nitrophenol + alpha-L-fucopyranose [Lezyk 2016]; Mfuc5 is capable of both releasing fucose from citrus xyloglucan and and can also use it as a fucosyl-donor for synthesis of fucosyllactose [Lezyk 2016]
KM in uncultured bacterium: 0.071 mM for 4-nitrophenyl alpha-L-fucopyranoside (30°C, pH 7.0) [Lezyk 2016]; 0.11 mM for 4-nitrophenyl alpha-L-fucopyranoside (30°C, pH 7.0) [Lezyk 2016]; 0.13 mM for 4-nitrophenyl alpha-L-fucopyranoside (30°C, pH 7.0) [Lezyk 2016]; 0.14 mM for 4-nitrophenyl alpha-L-fucopyranoside (30°C, pH 7.0) [Lezyk 2016]; 0.28 mM for 4-nitrophenyl alpha-L-fucopyranoside (30°C, pH 6.0) [Lezyk 2016]; 0.31 mM for 4-nitrophenyl alpha-L-fucopyranoside (30°C, pH 6.0) [Lezyk 2016]; 0.4 mM for 4-nitrophenyl alpha-L-fucopyranoside (30°C, pH 9.0) [Lezyk 2016]
pH optimum in uncultured bacterium: 6 [Lezyk 2016]; 7 [Lezyk 2016]; 9 [Lezyk 2016]
Thermal stability in uncultured bacterium: 30 °C (half-life: 98 min) [Lezyk 2016]; 30 °C (half-life: above 2 h) [Lezyk 2016]; 40 °C (half-life: 28 min) [Lezyk 2016]; 40 °C (half-life: 56 min) [Lezyk 2016]; 40 °C (half-life: above 2 h) [Lezyk 2016]; 50 °C (half-life: 9 min) [Lezyk 2016]; 50 °C (half-life: 8 min) [Lezyk 2016]; 50 °C (half-life: 14 min) [Lezyk 2016]; 50 °C (half-life: 67 min) [Lezyk 2016]; 50 °C (half-life: above 2 h) [Lezyk 2016]; 50 °C (half-life: less than 2 min) [Lezyk 2016]; 60 °C (half-life: 4 min) [Lezyk 2016]; 60 °C (half-life: less than 2 min) [Lezyk 2016]
Cloning in uncultured bacterium: alpha-L-fucosidase-encoding gene is identified by functional screening of a soil-derived metagenome library and expressed in Escherichia coli as recombinant 6xHis-tagged protein [Lezyk 2016]
Application in uncultured bacterium: food industry (the enzyme catalyse the transglycosylation reaction leading to production of fucosylated human milk oligosaccharides) [Lezyk 2016]
Names used in uncultured bacterium: mfuc1 [Lezyk 2016]; mfuc2 [Lezyk 2016]; mfuc3 [Lezyk 2016]; mfuc4 [Lezyk 2016]; mfuc5 [Lezyk 2016]; mfuc6 [Lezyk 2016]; mfuc7 [Lezyk 2016]

Protein in Mus musculus: studied in [Levvy 1961, Shoarinejad 1993, Johnson 1990, Laury-Kleintop 1987, Laury-Kleintop 1985, Cordero 2001]; Fuca2 (Q99KR8), Fuca1 (Q99LJ1) (Fuca2 (Q99KR8): precursor; comparative and phylogenetic analysis of alpha-L-fucosidase genes; Fuca1 (Q99LJ1): precursor; comparative and phylogenetic analysis of alpha-L-fucosidase genes) [Intra 2007]
Substrates and products in Mus musculus: 4-nitrophenyl-alpha-L-fucopyranoside + H2O -> 4-nitrophenol + alpha-L-fucose [Levvy 1961]; 4-methylumbelliferyl-alpha-L-fucopyranoside + H2O -> 4-methylumbelliferone + alpha-L-fucose [Shoarinejad 1993, Johnson 1990, Laury-Kleintop 1987, Laury-Kleintop 1985]
KM in Mus musculus: 0.08 mM for 4-methylumbelliferyl-alpha-L-fucopyranoside [Johnson 1990]; 0.05-0.06 mM for 4-methylumbelliferyl-alpha-L-fucopyranoside [Laury-Kleintop 1985]
Specific activity in Mus musculus: 5.84 µmol/min/mg [Laury-Kleintop 1987]
Source tissue in Mus musculus: epididymis [Levvy 1961]; kidney [Levvy 1961]; liver [Levvy 1961, Laury-Kleintop 1987, Laury-Kleintop 1985]; ovary [Levvy 1961]; prepuce [Levvy 1961]; spleen [Levvy 1961, Shoarinejad 1993]; testis [Levvy 1961]; uterus [Levvy 1961]; brain [Shoarinejad 1993]; liver (activities below and above pI 7.0) [Shoarinejad 1993, Johnson 1990]; fetus [Laury-Kleintop 1985]; placenta [Laury-Kleintop 1985]; SP2/0-AG14 cell [Cordero 2001]
Post-translational modification in Mus musculus: glycoprotein [Johnson 1990]; glycoprotein (sialylated) [Laury-Kleintop 1985]
pH optimum in Mus musculus: 5.8 (broad optimum) [Johnson 1990]; 5.5 [Laury-Kleintop 1985]
pH range in Mus musculus: 3-5 (low activity between) [Johnson 1990]
Thermal stability in Mus musculus: 50 °C (from mouse liver: more labile against inactivation than from human liver or mouse placental enzymes) [Laury-Kleintop 1985]
Storage in Mus musculus: 2-4°C, 29 days [Laury-Kleintop 1985]
Purification in Mus musculus: near homogeneity, antibody affinity chromatography [Laury-Kleintop 1987]
Names used in Mus musculus: alpha-L-fucosidase 2 [Intra 2007]; alpha-L-fucosidase I [Intra 2007]; Alpha-L-fucoside fucohydrolase [Intra 2007]; alpha-L-fucoside fucohydrolase 2 [Intra 2007]; Fuca1 [Intra 2007]; Fuca2 [Intra 2007]

Protein in Pecten maximus: marine mollusk [Berteau 2002]
Natural substrates and products in Pecten maximus: the enzyme is able to catalyse the hydrolysis of fucosyl units of Ascophyllum nodosum fucoidan [Berteau 2002]
Substrates and products in Pecten maximus: p-nitrophenyl alpha-L-fucopyranoside + H2O -> p-nitrophenol + alpha-L-fucopyranose (product: anomeric configuration of the produced fucopyranse) [Berteau 2002]
Metals and ions in Pecten maximus: Zn2+ (150% activity at 1 mM) [Berteau 2002]
Activators (+) in Pecten maximus: EDTA [Berteau 2002]; the enzyme activity is increases with the ionic strength from 10 mM to 200 mM [Berteau 2002]
Inhibitors (-) in Pecten maximus: 1-deoxyfuconojirimycin [Berteau 2002]; 1-deoxygalactonojirimycin [Berteau 2002]; 1-deoxymannojirimycin [Berteau 2002]; 1-deoxynojirimycin [Berteau 2002]; 6-N-acetylamino-deoxymannojirimycin [Berteau 2002]; Cu2+ [Berteau 2002]; Hg2+ [Berteau 2002]; L-fucosamine [Berteau 2002]; L-fucose [Berteau 2002]
Ki in Pecten maximus: 0.000026 mM for 1-deoxyfuconojirimycin (pH 4, 60°C) [Berteau 2002]; 0.034 mM for 1-deoxymannojirimycin (pH 4, 60°C) [Berteau 2002]; 0.055 mM for 6-N-acetylamino-deoxymannojirimycin (pH 4, 60°C) [Berteau 2002]; 0.24 mM for L-fucose (pH 4, 60°C) [Berteau 2002]; 0.316 mM for L-fucosamine (pH 4, 60°C) [Berteau 2002]; 1 mM for 1-deoxynojirimycin (pH 4, 60°C) [Berteau 2002]; 1 mM for 1-deoxygalactonojirimycin (pH 4, 60°C) [Berteau 2002]
KM in Pecten maximus: 0.65 mM for p-nitrophenyl alpha-L-fucopyranoside (pH 4, 60°C) [Berteau 2002]
Specific activity in Pecten maximus: 86 µmol/min/mg [Berteau 2002]
Subunits in Pecten maximus: tetramer (4 * 50000, SDS-PAGE) [Berteau 2002]
Molecular weight in Pecten maximus: 50000 Da (4 * 50000, SDS-PAGE) [Berteau 2002]; 200000 Da (gel filtration) [Berteau 2002]
pH optimum in Pecten maximus: 4 [Berteau 2002]
Temperature optimum in Pecten maximus: 60 °C [Berteau 2002]
pI in Pecten maximus: 6 (isoelectric focusing) [Berteau 2002]
pH stability in Pecten maximus: 3-5.5 (at pH 3.0 and pH 5.5: more than 50% of the fucosidase activity) [Berteau 2002]
Thermal stability in Pecten maximus: 60 °C (40% of activity remains after 1 day) [Berteau 2002]
Storage in Pecten maximus: 30°C, 30% loss of activity after 40 days [Berteau 2002]; 60°C, 40% loss of activity after 1 day [Berteau 2002]

Protein in Wenyingzhuangia fucanilytica: A0A1B1NX89 [Dong 2017]
Substrates and products in Wenyingzhuangia fucanilytica: 4-nitrophenyl alpha-L-fucopyranoside + H2O -> 4-nitrophenol + alpha-L-fucopyranose (the enzyme shows a low transglycosylation potential) [Dong 2017]; beta-D-Gal-(1->3)-[alpha-L-Fuc-(1->4)]-D-GlcNAc + H2O -> alpha-L-fucose + beta-D-Gal-(1-3)-D-GlcNAc (slightly hydrolyzed, since fucose monosaccharide is detected after the reaction) [Dong 2017]; the enzyme can hydrolyze the partially degraded fragment of fucoidan. No free fucose can be released from alpha-Fuc-(1->2)-beta-Gal-(1->4)-Glc, beta-Gal-(1->4)-[alpha-Fuc-(1->3)]-Glc or alpha-Fuc-(1->6)-GlcNAc [Dong 2017]
Metals and ions in Wenyingzhuangia fucanilytica: Ca2+ (1 mM, 1.2fold activation) [Dong 2017]; Mg2+ (1 mM, 1.2fold activation) [Dong 2017]; Mn2+ (1 mM, 1.2fold activation) [Dong 2017]; the enzyme is not significantly influenced by NaCl [Dong 2017]
Activators (+) in Wenyingzhuangia fucanilytica: 2-mercaptoethanol (1 mM, 1.2fold activation) [Dong 2017]; EDTA (1 mM, 1.2fold activation) [Dong 2017]
Inhibitors (-) in Wenyingzhuangia fucanilytica: Cd2+ (1 mM, complete inactivation) [Dong 2017]; Co2+ (1 mM, 61% loss of activity) [Dong 2017]; deoxyfuconojirimycin (competitively) [Dong 2017]; Hg2+ (1 mM, complete inactivation) [Dong 2017]; Zn2+ (1 mM, complete inactivation) [Dong 2017]
KM in Wenyingzhuangia fucanilytica: 3.3 mM for 4-nitrophenyl alpha-L-fucopyranoside (pH 7.0, 30°C) [Dong 2017]
Specific activity in Wenyingzhuangia fucanilytica: 2.99 µmol/min/mg (pH 7.0, 30°C) [Dong 2017]
Function in Wenyingzhuangia fucanilytica: physiological function (the enzyme can hydrolyze the partially degraded fragment of fucoidan, which suggests that the enzyme may contribute to the final degradation of fucoidan in cells of Wenyingzhuangia fucanilytica) [Dong 2017]
Localisation in Wenyingzhuangia fucanilytica: intracellular [Dong 2017]; periplasmic space [Dong 2017]
Subunits in Wenyingzhuangia fucanilytica: monomer (1 * 67500, SDS-PAGE) [Dong 2017]
Molecular weight in Wenyingzhuangia fucanilytica: 65300 Da (gel filtration) [Dong 2017]; 67500 Da (SDS-PAGE) [Dong 2017]; 67721 Da (MALDI-TOF-MS) [Dong 2017]
pH optimum in Wenyingzhuangia fucanilytica: 7 [Dong 2017]
pH range in Wenyingzhuangia fucanilytica: 5.5-8.5 (pH 5.5: about 40% of maximal activity, pH 8.5: about 35% of maximal activity) [Dong 2017]
Temperature optimum in Wenyingzhuangia fucanilytica: 30 °C [Dong 2017]
Temperature range in Wenyingzhuangia fucanilytica: 20-35 °C (20°C: about 50% of maximal activity, 35°C: about 50% of maximal activity) [Dong 2017]
pH stability in Wenyingzhuangia fucanilytica: 5-8 (stable) [Dong 2017]
Thermal stability in Wenyingzhuangia fucanilytica: 25 °C (12 h, 60% loss of activity) [Dong 2017]; 35 °C (complete loss of activity) [Dong 2017]
Storage in Wenyingzhuangia fucanilytica: 4°C, 24 h, approximate 78% of initial activity is retained [Dong 2017]
Cloning in Wenyingzhuangia fucanilytica: 6xHis-tagged enzyme is expressed in Escherichia coli [Dong 2017]
Names used in Wenyingzhuangia fucanilytica: Alf1_Wf [Dong 2017]

Protein in Clostridium perfringens: studied in [Jain 1977]; Q8XNK9 (probable glycosyl hydrolase; comparative and phylogenetic analysis of alpha-L-fucosidase genes) [Intra 2007]; A0A0H2YQB3, A0A0H2YQI3 [Fan 2016]
Natural substrates and products in Clostridium perfringens: gastric mucin + H2O -> alpha-L-fucose + ? (porcine) [Jain 1977]
Substrates and products in Clostridium perfringens: alpha-L-fucopyranosyl-(1->2)-D-galactopyranose + H2O -> alpha-L-fucose + D-galactose (the enzyme does not hydrolyze other fucosyloligosaccharides or 4-nitrophenyl-alpha-L-fucoside) [Fan 2016]; beta-D-Gal-(1->3)-[alpha-L-Fuc-(1->4)]-D-GlcNAc + H2O -> alpha-L-fucose + beta-D-Gal-(1->3)-D-GlcNAc (i.e. Le(x) trisaccharide) [Fan 2016]; beta-D-Gal-(1->4)-[alpha-L-Fuc-(1->3)]-D-GlcNAc + H2O -> alpha-L-fucose + beta-D-Gal-(1->4)-D-GlcNAc (i.e. Le(a) trisaccharide) [Fan 2016]; Afc2 shows enzyme activities exclusively to Le(x) trisaccharide and Le(a) trisaccharide. Although 3-fucosyl-GlcNAc and 4-fucosyl-GlcNAc have the same fucosyl linkage with Le(x) or Le(a) trisaccharides, they are resistant to the hydrolysis by Afc2 because they do not have the branched Gal residues at the non-reducing end. Afc2 is a 1,3-1,4-alphs-L-fucosidase [Fan 2016]
KM in Clostridium perfringens: 2.46 mM for beta-D-Gal-(1->4)-[alpha-L-Fuc-(1->3)]-D-GlcNAc (pH 7, 37°C) [Fan 2016]; 3.1 mM for beta-D-Gal-(1->3)-[alpha-L-Fuc-(1->4)]-D-GlcNAc (pH 7, 37°C) [Fan 2016]; 6.01 mM for alpha-L-fucopyranosyl-(1->2)-D-galactopyranose (pH 7, 37°C) [Fan 2016]
kcat in Clostridium perfringens: 15.4 s-1 for alpha-L-fucopyranosyl-(1->2)-D-galactopyranose (pH 7, 37°C) [Fan 2016]; 23.6 s-1 for beta-D-Gal-(1->4)-[alpha-L-Fuc-(1->3)]-D-GlcNAc (pH 7, 37°C) [Fan 2016]; 26.9 s-1 for beta-D-Gal-(1->3)-[alpha-L-Fuc-(1->4)]-D-GlcNAc (pH 7, 37°C) [Fan 2016]
kcat/KM in Clostridium perfringens: 2.56 mM-1 s-1 for alpha-L-fucopyranosyl-(1->2)-D-galactopyranose (pH 7, 37°C) [Fan 2016]; 8.66 mM-1 s-1 for beta-D-Gal-(1->3)-[alpha-L-Fuc-(1->4)]-D-GlcNAc (pH 7, 37°C) [Fan 2016]; 9.56 mM-1 s-1 for beta-D-Gal-(1->4)-[alpha-L-Fuc-(1->3)]-D-GlcNAc (pH 7, 37°C) [Fan 2016]
Specific activity in Clostridium perfringens: 2.61 µmol/min/mg [Jain 1977]
Localisation in Clostridium perfringens: extracellular [Jain 1977]
Source tissue in Clostridium perfringens: cell culture [Jain 1977]
pH optimum in Clostridium perfringens: 7 [Fan 2016]; 8 [Fan 2016]
Temperature optimum in Clostridium perfringens: 40 °C [Fan 2016]; 60 °C [Fan 2016]
pH stability in Clostridium perfringens: 4-11 (stable) [Fan 2016]; 5-11 (stable) [Fan 2016]
Thermal stability in Clostridium perfringens: 55 °C (30 min, the enzyme maintains over 75% enzyme activity below 55°C) [Fan 2016]; 55 °C (the enzyme maintains over 95% enzyme activity below 55°C) [Fan 2016]
Storage in Clostridium perfringens: 4°C, 0.2 M sodium citrate, pH 6.0, 20% polyethylene glycol, 2 months [Jain 1977]
Cloning in Clostridium perfringens: expression in Escherichia coli [Fan 2016]
Purification in Clostridium perfringens: to homogeneity, affinity chromatography [Jain 1977]
Names used in Clostridium perfringens: Afc2 [Fan 2016]; Afc3 [Fan 2016]

Protein in Bacillus fulminans: studied in [Kochibe 1973]
Natural substrates and products in Bacillus fulminans: Fuc-alpha-(1-2)-Gal-beta-(1-3)-GlcNAc-beta-(1-3)-Gal-beta-(1-4)-Glc + H2O -> alpha-L-fucose + Gal-beta-(1-3)-GlcNAc-beta-(1-3)-Gal-beta-(1-4)-Glc (lacto-N-fucopentaose I) [Kochibe 1973]; Fuc-alpha-(1-2)-Gal-beta-(1-4)-Glc + H2O -> alpha-L-fucose + lactose (2'-fucosyllactose) [Kochibe 1973]; Fuc-alpha-(1->2)-Gal-beta-(1->3)-[Fuc-alpha-(1->6)]GlcNAc-beta-(1->3)-Gal-beta-(1->4)GlcNAc + H2O + H2O -> alpha-L-fucose + Fuc-alpha-(1->2)-Gal-beta-(1->3)-GlcNAc-beta-(1->3)-Gal-beta-(1->4)GlcNAc + H2O [Kochibe 1973]; glycopeptide + H2O -> alpha-L-fucose + ? (desialyzed porcine submaxillary mucin) [Kochibe 1973]; glycopeptide + H2O -> alpha-L-fucose + ? (meconium H-1, H-2 and X-1) [Kochibe 1973]; glycoprotein + H2O -> alpha-L-fucose + ? (specifically hydrolyses terminal alpha-(1-2)-fucosidic bonds of glycoproteins, glycopeptides and oligosaccharides) [Kochibe 1973]; meconium H-1 + H2O -> alpha-L-fucose + ? [Kochibe 1973]; meconium H-2 + H2O -> alpha-L-fucose + ? [Kochibe 1973]; meconium X-1 + H2O -> alpha-L-fucose + ? (low activity) [Kochibe 1973]; submaxillary mucin + H2O -> alpha-L-fucose + ? (desialyzed and not, desialyzed mucine best substrate tested) [Kochibe 1973]
Substrates and products in Bacillus fulminans: glycopeptide + H2O -> alpha-L-fucose + ? (from meconium H-1, H-2 and X-1) [Kochibe 1973]; glycopeptide + H2O -> alpha-L-fucose + ? (desialyzed porcine submaxillry mucin) [Kochibe 1973]; glycopeptide from desialyzed porcine submaxillary mucin + H2O -> alpha-L-fucose + ? [Kochibe 1973]; porcine submaxillary mucine, desialyzed + H2O -> alpha-L-fucose + ? [Kochibe 1973]; stomach + H2O -> alpha-L-fucose + ? [Kochibe 1973]
Inhibitors (-) in Bacillus fulminans: deoxycholate (34% inhibition at 0.2%, w/v) [Kochibe 1973]; ethylenediaminetetraacetic acid (68% inhibition at 0.1 mM) [Kochibe 1973]; Hg2+ (marked inhibition at 0.1 mM) [Kochibe 1973]; Mn2+ (slight inhibition at 0.1 mM) [Kochibe 1973]; SDS (42% inhibition at 0.02%, w/v) [Kochibe 1973]
KM in Bacillus fulminans: 0.33 mM for porcine submaxillary mucine, desialyzed [Kochibe 1973]; 1.6 mM for glycopeptide from desialyzed porcine submaxillary mucin [Kochibe 1973]; 2.5 mM for 2'-fucosyllactose [Kochibe 1973]
Specific activity in Bacillus fulminans: 0.12 µmol/min/mg [Kochibe 1973]
Localisation in Bacillus fulminans: intracellular [Kochibe 1973]
Source tissue in Bacillus fulminans: cell culture [Kochibe 1973]
Molecular weight in Bacillus fulminans: 70000-80000 Da (gel filtration) [Kochibe 1973]
Thermal stability in Bacillus fulminans: 50 °C (7% loss of activity after 5 min) [Kochibe 1973]; 70 °C (77% loss of activity after 5 min) [Kochibe 1973]
Purification in Bacillus fulminans: near homogeneity, chromatography techniques [Kochibe 1973]

Protein in Niallia circulans: studied in [Tsuji 1990]
Natural substrates and products in Niallia circulans: Fuc-alpha-(1-2)-Gal-beta-(1-3)-GlcNAc-beta-(1-3)-Gal-beta-(1-4)-Glc + H2O -> alpha-L-fucose + Gal-beta-(1-3)-GlcNAc-beta-(1-3)-Gal-beta-(1-4)-Glc (lacto-N-fucopentaose I) [Tsuji 1990]; Fuc-alpha-(1-2)-Gal-beta-(1-4)-Glc + H2O -> alpha-L-fucose + lactose (2'-fucosyllactose) [Tsuji 1990]; Fuc-alpha-(1-3)-Gal-beta-(1-4)-Glc + H2O -> alpha-D-fucose + lactose (3-fucosyllactose) [Tsuji 1990]; Gal-beta-(1-4)-GlcNAc-[Fuc-alpha-(1-4)]-beta-(1-3)-Gal-beta-(1-4)-Glc + H2O -> alpha-L-fucose + Gal-beta-(1-4)-GlcNAc-beta-(1-3)-Gal-beta-(1-4)-Glc (lacto-N-fucopentaose III) [Tsuji 1990]; gastric mucin + H2O -> alpha-L-fucose + ? (porcine) [Tsuji 1990]; lacto-N-fucopentaose II + H2O -> alpha-L-fucose + Gal-beta-(1-3)-GlcNAc-beta-(1-3)-Gal-beta-(1-4)-Glc [Tsuji 1990]; lactoferrin + H2O -> alpha-L-fucose + ? (low activity) [Tsuji 1990]; milk + H2O -> alpha-L-fucose + ? (human) [Tsuji 1990]; orosomucoid + H2O -> alpha-L-fucose + ? (low activity, higher activity if desialyzed) [Tsuji 1990]; saliva + H2O -> alpha-L-fucose + ? (human) [Tsuji 1990]; submaxillary mucin + H2O -> alpha-L-fucose + ? (A-minus type and desialyzed, porcine) [Tsuji 1990]
Substrates and products in Niallia circulans: 3'-fucosyllactose + H2O -> alpha-L-fucose + ? [Tsuji 1990]; Fuc-alpha-(1-3)-Gal-beta-(1-4)-Glc + H2O -> alpha-L-fucose + lactose (3-fucosyllactose) [Tsuji 1990]
Inhibitors (-) in Niallia circulans: Hg2+ (potent inhibitor at 1 mM) [Tsuji 1990]
KM in Niallia circulans: 0.63 mM for 2'-fucosyllactose [Tsuji 1990]; 0.88 mM for gastric mucin [Tsuji 1990]; 1.25 mM for 3'-fucosyllactose [Tsuji 1990]
Specific activity in Niallia circulans: 20 µmol/min/mg [Tsuji 1990]
Localisation in Niallia circulans: extracellular (maximal enzyme synthesis by growth on porcine gastric mucin containing media) [Tsuji 1990]
Source tissue in Niallia circulans: cell culture [Tsuji 1990]
Subunits in Niallia circulans: dimer (2 * 135000, SDS-PAGE) [Tsuji 1990]
Molecular weight in Niallia circulans: 135000 Da (2 * 135000, SDS-PAGE) [Tsuji 1990]; 285000 Da (gel filtration) [Tsuji 1990]
pH optimum in Niallia circulans: 5.5 (in citrate buffer) [Tsuji 1990]; 6-6.5 (in potassium phosphate buffer) [Tsuji 1990]
Temperature optimum in Niallia circulans: 50 °C [Tsuji 1990]
pH stability in Niallia circulans: 4.5-9 (stable within, kept at 4°C) [Tsuji 1990]
Thermal stability in Niallia circulans: 45 °C (stable up to) [Tsuji 1990]
Storage in Niallia circulans: frozen, 1 year [Tsuji 1990]
Purification in Niallia circulans: to homogeneity, chromatography techniques [Tsuji 1990]

Protein in Sus scrofa: studied in [Levvy 1961, Grove 1981]
Natural substrates and products in Sus scrofa: alpha-L-fucopyranosyl-(1->2)-beta-D-galactopyranosyl-(1->4)-2-acetamido-2-deoxy-D-galactitol + H2O -> alpha-L-fucose + beta-D-galactopyranosyl-(1->4)-2-acetamido-2-deoxy-D-galactitol [Grove 1981]; Fuc-alpha-(1-2)-Gal-beta-(1-3)-GlcNAc-beta-(1-3)-Gal-beta-(1-4)-Glc + H2O -> alpha-L-fucose + Gal-beta-(1-3)-GlcNAc-beta-(1-3)-Gal-beta-(1-4)-Glc (lacto-N-fucopentaose I) [Grove 1981]; lacto-N-fucopentaose II + H2O -> alpha-L-fucose + Gal-beta-(1-3)-GlcNAc-beta-(1-3)-Gal-beta-(1-4)-Glc [Grove 1981]; thyroglobulin + H2O -> alpha-L-fucose + ? (hydrolysis only after pronase or neuraminidase treatment) [Grove 1981]
Substrates and products in Sus scrofa: 4-nitrophenyl-alpha-L-fucopyranoside + H2O -> 4-nitrophenol + alpha-L-fucose [Levvy 1961, Grove 1981]; 4-methylumbelliferyl-alpha-L-fucopyranoside + H2O -> 4-methylumbelliferone + alpha-L-fucose [Grove 1981]; submaxilary mucin trisaccharide + H2O -> alpha-L-fucose + disaccharide [Grove 1981]
Inhibitors (-) in Sus scrofa: 1-cyclohexyl-3-(2-morpholinoethyl)-carbodiimide metho-p-toluenesulfonate (complete inactivation at 22 mM) [Grove 1981]; 4-mercuribenzoate (complete inhibition at 0.25 mM) [Grove 1981]; alpha-L-fucose (competitive inhibition, Ki: 0.13 mM) [Grove 1981]; D-arabinose (competitive inhibition, Ki: 50 mM) [Grove 1981]; D-galactose (competitive inhibition, Ki: 1.7 mM) [Grove 1981]; L-rhamnose (competitive inhibition, Ki: 140 mM) [Grove 1981]
Ki in Sus scrofa: 140 mM for L-rhamnose (competitive inhibition) [Grove 1981]
KM in Sus scrofa: 0.3 mM for 4-nitrophenyl-alpha-L-fucopyranoside [Grove 1981]
Specific activity in Sus scrofa: 7.8 µmol/min/mg [Grove 1981]
Source tissue in Sus scrofa: epididymis [Levvy 1961]; kidney [Levvy 1961]; liver [Levvy 1961]; ovary [Levvy 1961]; testis [Levvy 1961]; uterus [Levvy 1961]; thyroid gland [Grove 1981]
Post-translational modification in Sus scrofa: glycoprotein [Grove 1981]
Subunits in Sus scrofa: tetramer (4 * 55000, SDS-PAGE) [Grove 1981]
Molecular weight in Sus scrofa: 55000 Da (4 * 55000, SDS-PAGE) [Grove 1981]; 192000 Da (gel filtration) [Grove 1981]
pH optimum in Sus scrofa: 5.1 [Grove 1981]
Purification in Sus scrofa: to homogeneity, affinity chromatography [Grove 1981]

Protein in Paenibacillus thiaminolyticus: aLfuk2 (K0JCW6) [Benesova 2015]; aLfuk1 (E3PQQ9) [Kovalova 2019]
Substrates and products in Paenibacillus thiaminolyticus: 4-nitrophenyl alpha-L-fucopyranoside + H2O -> 4-nitrophenol + alpha-L-fucopyranose (the enzyme shows a low transglycosylation potential) [Benesova 2015]; 2'-fucosyllactose + H2O -> alpha-L-fucose + lactose [Kovalova 2019]; 4-nitrophenyl-alpha-L-fucoside + H2O -> 4-nitrophenol + alpha-L-fucose [Kovalova 2019]; the enzyme is capable of transglycosylation on a variety of acceptor molecules, including saccharides, alcohols or chromogenic substrates [Kovalova 2019]
Inhibitors (-) in Paenibacillus thiaminolyticus: 4-nitrophenyl alpha-L-fucopyranoside (substrate inhibition at high concentrations) [Benesova 2015]
KM in Paenibacillus thiaminolyticus: 0.52 mM for 4-nitrophenyl alpha-L-fucopyranoside (pH 7.0, 37°C) [Benesova 2015]; 0.6 mM for 4-nitrophenyl-alpha-L-fucoside (wild-type enzyme, pH 8, 45°C) [Kovalova 2019]; 5.8 mM for 4-nitrophenyl-alpha-L-fucoside (mutant enzyme W392A, pH 8, 45°C) [Kovalova 2019]; 19 mM for 2'-fucosyllactose (mutant enzyme W392A, pH 8, 45°C) [Kovalova 2019]; 20 mM for 2'-fucosyllactose (wild-type enzyme, pH 8, 45°C) [Kovalova 2019]
kcat in Paenibacillus thiaminolyticus: 111 s-1 for 4-nitrophenyl alpha-L-fucopyranoside (pH 7.0, 37°C) [Benesova 2015]
kcat/KM in Paenibacillus thiaminolyticus: 213 mM-1 s-1 for 4-nitrophenyl alpha-L-fucopyranoside (pH 7.0, 37°C) [Benesova 2015]
Specific activity in Paenibacillus thiaminolyticus: 190 µmol/min/mg (substrate: 4-nitrophenyl-alpha-L-fucoside, mutant enzyme W392A, pH 8, 45°C) [Kovalova 2019]; 275 µmol/min/mg (substrate: 4-nitrophenyl-alpha-L-fucoside, wild-type enzyme, pH 8, 45°C) [Kovalova 2019]
Function in Paenibacillus thiaminolyticus: physiological function (the enzyme is involved in metabolism of alpha-L-fucosylated molecules, compounds with a fundamental role in different life essential processes including immune response, fertilization) [Benesova 2015]
Variants in Paenibacillus thiaminolyticus: W392A (the oligomeric state of the protein is not changed by the mutation. The mutant enzyme is used in crystallization experiments, but it does not produce any crystals. For 4-nitrophenyl-alpha-L-fucoside, the mutation causes an increase in KM, while the maximal rate changed only slightly. When 2'-fucosyllactose is hydrolyzed, KM for the mutant-catalyzed reaction stays about the same, while the maximal rate decreases three times compared to the wild type. The mutation negatively affects the rate of reaction, which results in lower yields. It has no effect on the type of substrate the enzyme can deglycosylate. The mutation does not affect the ability of the enzyme to transfer L-fucose to a specific type of the acceptor molecule) [Kovalova 2019]
Subunits in Paenibacillus thiaminolyticus: x * 76800, protein with polyhistidine tag, SDS-PAGE [Benesova 2015]; hexamer [Kovalova 2019]
Molecular weight in Paenibacillus thiaminolyticus: 76800 Da (protein with polyhistidine tag, SDS-PAGE) [Benesova 2015]
pH optimum in Paenibacillus thiaminolyticus: 6.5 [Benesova 2015]; 7-7.5 (mutant enzyme W392A) [Kovalova 2019]; 8.5 (wild-type enzyme) [Kovalova 2019]
Temperature optimum in Paenibacillus thiaminolyticus: 50 °C [Benesova 2015]
Thermal stability in Paenibacillus thiaminolyticus: 59 °C (melting temperature of wild-type enzyme) [Kovalova 2019]; 60 °C (melting temperature of mutant enzyme W392A) [Kovalova 2019]
Cloning in Paenibacillus thiaminolyticus: expression of a His-tagged enzyme in Escherichia coli BL21 (DE3) [Benesova 2015]
Names used in Paenibacillus thiaminolyticus: alpha-L-fucosidase iso2 [Benesova 2015]; alpha-L-fucosidase isoenzyme 1 [Kovalova 2019]

Protein in Lacticaseibacillus casei: studied in [Rodriguez-Diaz 2011]
Substrates and products in Lacticaseibacillus casei: 2'-fucosyllactitol + H2O -> alpha-L-fucose + lactitol [Rodriguez-Diaz 2011]; 2-nitrophenyl alpha-L-fucopyranoside + H2O -> 2-nitrophenol + alpha-L-fucopyranose [Rodriguez-Diaz 2011]; alpha-L-Fuc-(1-3)-D-GlcNAc + H2O -> alpha-L-fucose + N-acetyl-D-glucosamine [Rodriguez-Diaz 2011]; alpha-L-Fuc-(1-4)-D-GlcNAc + H2O -> alpha-L-fucose + N-acetyl-D-glucosamine [Rodriguez-Diaz 2011]; alpha-L-Fuc-(1-6)-D-GlcNAc + H2O -> alpha-L-fucose + N-acetyl-D-glucosamine [Rodriguez-Diaz 2011]; antigen H disaccharide + H2O -> ? [Rodriguez-Diaz 2011]; antigen H type II trisaccharide + H2O -> ? [Rodriguez-Diaz 2011]; no substrate: unable to hydrolyze 4-nitrophenyl alpha-D-galactopyranoside, 4-nitrophenyl beta-D-galactopyranoside, 2-nitrophenyl beta-D-galactopyranoside, 4-nitrophenyl alpha-D-glucopyranoside, 4-nitrophenyl beta-D-glucopyranoside, and 4-nitrophenyl N-acetyl-beta-D-glucosaminide, lactose, melibiose, lactulose, maltose, or maltotriose [Rodriguez-Diaz 2011]
KM in Lacticaseibacillus casei: 0.27 mM for 2-nitrophenyl alpha-L-fucopyranoside (pH 7.0, 37°C) [Rodriguez-Diaz 2011]; 2.9 mM for 2-nitrophenyl alpha-L-fucopyranoside (pH 7.0, 37°C) [Rodriguez-Diaz 2011]; 5.2 mM for 2-nitrophenyl alpha-L-fucopyranoside (pH 7.0, 37°C) [Rodriguez-Diaz 2011]
Specific activity in Lacticaseibacillus casei: 0.0004 µmol/min/mg (substrate alpha-L-Fuc-(1-3)-D-GlcNAc, pH 7.0, 37°C) [Rodriguez-Diaz 2011]; 0.002 µmol/min/mg (substrate antigen H disaccharide, pH 7.0, 37°C) [Rodriguez-Diaz 2011]; 0.008 µmol/min/mg (substrate alpha-L-Fuc-(1-4)-D-GlcNAc, pH 7.0, 37°C) [Rodriguez-Diaz 2011]; 0.032 µmol/min/mg (substrate alpha-L-Fuc-(1-4)-D-GlcNAc, pH 7.0, 37°C) [Rodriguez-Diaz 2011]; 0.033 µmol/min/mg (substrate antigen H type II trisaccharide, pH 7.0, 37°C) [Rodriguez-Diaz 2011]; 0.072 µmol/min/mg (substrate 2'-fucosyllactitol, pH 7.0, 37°C) [Rodriguez-Diaz 2011]; 0.132 µmol/min/mg (substrate antigen H disaccharide, pH 7.0, 37°C) [Rodriguez-Diaz 2011]; 0.44 µmol/min/mg (substrate alpha-L-Fuc-(1-6)-D-GlcNAc, pH 7.0, 37°C) [Rodriguez-Diaz 2011]; 13.62 µmol/min/mg (substrate alpha-L-Fuc-(1-6)-D-GlcNAc, pH 7.0, 37°C) [Rodriguez-Diaz 2011]; 27.5 µmol/min/mg (substrate alpha-L-Fuc-(1-3)-D-GlcNAc, pH 7.0, 37°C) [Rodriguez-Diaz 2011]
pH optimum in Lacticaseibacillus casei: 7 [Rodriguez-Diaz 2011]; 7.5 [Rodriguez-Diaz 2011]
Temperature optimum in Lacticaseibacillus casei: 39 °C [Rodriguez-Diaz 2011]; 41 °C [Rodriguez-Diaz 2011]
Names used in Lacticaseibacillus casei: alfA [Rodriguez-Diaz 2011]; alfB [Rodriguez-Diaz 2011]; alfC [Rodriguez-Diaz 2011]

Protein in Flavobacterium algicola: A0A8F9R4B3 [Zhou 2022]
Substrates and products in Flavobacterium algicola: 2'-fucosyllactose + H2O -> alpha-L-fucose + lactose [Zhou 2022]; 4-nitrophenyl alpha-L-fucopyranoside + H2O -> 4-nitrophenol + alpha-L-fucopyranose [Zhou 2022]
Inhibitors (-) in Flavobacterium algicola: Ba2+ (10 mM, about 10% loss of activity) [Zhou 2022]; Ca2+ (10 mM, about 30% loss of activity) [Zhou 2022]; Cu2+ (10 mM, about 95% loss of activity) [Zhou 2022]; K+ (10 mM, about 20% loss of activity) [Zhou 2022]; Mg2+ (10 mM, about 25% loss of activity) [Zhou 2022]; Na2EDTA (10 mM, about 10% loss of activity) [Zhou 2022]; Ni2+ (10 mM, about 20% loss of activity) [Zhou 2022]; SDS (10 mM, about 55% loss of activity) [Zhou 2022]
KM in Flavobacterium algicola: 1.043 mM for 4-nitrophenyl alpha-L-fucopyranoside (pH 6.0, 25°C) [Zhou 2022]
Subunits in Flavobacterium algicola: x * 54000, SDS-PAGE [Zhou 2022]
Molecular weight in Flavobacterium algicola: 54000 Da (SDS-PAGE) [Zhou 2022]; 54300 Da (calculated) [Zhou 2022]
pH optimum in Flavobacterium algicola: 6 (hydrolysis of 4-nitrophenyl alpha-L-fucopyranoside) [Zhou 2022]
pH range in Flavobacterium algicola: 5-7 (pH 5.0: about 75% of maximal activity, pH 7.0: about30 % of maximal activity, hydrolysis of 4-nitrophenyl alpha-L-fucopyranoside) [Zhou 2022]
Temperature optimum in Flavobacterium algicola: 25 °C (hydrolysis of 4-nitrophenyl alpha-L-fucopyranoside) [Zhou 2022]
Temperature range in Flavobacterium algicola: 20-35 °C (20°C: about 50% of maximal activity, 35°C: about 50% of maximal activity, hydrolysis of 4-nitrophenyl alpha-L-fucopyranoside) [Zhou 2022]
pH stability in Flavobacterium algicola: 4 (12 h, citrate buffer, enzyme retains 79.71% of its initial activity) [Zhou 2022]; 4-7 (stable) [Zhou 2022]; 8-10 (low storage stability) [Zhou 2022]
Thermal stability in Flavobacterium algicola: 25 °C (12 h, less than 70% of the enzyme activity is retained) [Zhou 2022]; 35 °C (12, no residual activity) [Zhou 2022]
Storage in Flavobacterium algicola: 20°C, 12 h, 89.66% of the enzyme activity is retained [Zhou 2022]
Cloning in Flavobacterium algicola: expression in Escherichia coli BL21 (DE3) [Zhou 2022]
Application in Flavobacterium algicola: synthesis (the enzyme could be a promising tool to prepare 2'-fucosyllactose and other novel glycosides. The enzyme is capable of transferring the fucosyl residue to other glycosyl receptors with the generation of novel fucosylated compounds) [Zhou 2022]
Names used in Flavobacterium algicola: OUC-Jdch16 [Zhou 2022]

References:
[Levvy 1961] Levvy, G.A.; McAllan, A. Mammalian fucosidases. 2. alpha-L-fucosidase (1961), Biochem. J., 80, 435-439.
[Kochibe 1973] Kochibe, N. Purification and properties of alpha-L-fucosidase from Bacillus fulminans (1973), J. Biochem., 74, 1141-1149.
[Shoarinejad 1993] Shoarinejad, F.; Alhadeff, J.A. Rodent tissue alpha-L-fucosidases: analysis of brain and spleen isoforms and characterization of the purified hamster liver enzyme (1993), Comp. Biochem. Physiol. B, 105, 523-528.
[Tsuji 1990] Tsuji, Y.; Yamamoto, K.; Tochikura, T.; Seno, T.; Ohkubo, Y.; Yamaguchi, H. Purification and characterization of alpha-L-fucosidase from Bacillus circulans grown on porcine gastric mucin (1990), J. Biochem., 107, 324-330.
[Johnson 1990] Johnson, S.W.; Alhadeff, J.A. Isoform, kinetic and immunochemical characterization of rodent liver alpha-L-fucosidases (1990), Comp. Biochem. Physiol. B, 97, 713-717.
[Laury-Kleintop 1987] Laury-Kleintop, L.D.; Damjanov, I.; Alhadeff, J.A. Antibody-affinity purification of novel alpha-L-fucosidase from mouse liver (1987), Biochem. J., 245, 589-593.
[Laury-Kleintop 1985] Laury-Kleintop, L.D.; Damjanov, I.; Alhadeff, J.A. Characterization of mouse liver alpha-L-fucosidase. Demonstration of unusual basic isoelectric forms of the enzyme that appear to be developmentally regulated (1985), Biochem. J., 230, 75-82.
[Grove 1981] Grove, D.S.; Serif, G.S. Porcine thyroid fucosidase (1981), Biochim. Biophys. Acta, 662, 246-255.
[Jain 1977] Jain, R.S.; Binder, R.L.; Levy-Benshimol, A.; Buck, C.A.; Warren, L. Purification of alpha-L-fucosidase from various sources by affinity chromatography (1977), J. Chromatogr., 139, 283-290.
[Cordero 2001] Cordero, O.J.; Merino, A.; De la Cadena, M.P.; Bugia, B.; Nogueira, M.; Vinuela, J.E.; Martinez-Zorzano, V.S.; De Carlos, A.; Rodriguez-Berrocal, F.J. Cell surface human alpha-L-fucosidase (2001), Eur. J. Biochem., 268, 3321-3331.
[Berteau 2002] Berteau, O.; McCort, I.; Goasdoue, N.; Tissot, B.; Daniel, R. Characterization of a new alpha-L-fucosidase isolated from the marine mollusk Pecten maximus that catalyzes the hydrolysis of alpha-L-fucose from algal fucoidan (Ascophyllum nodosum) (2002), Glycobiology, 12, 273-282.
[Intra 2007] Intra, J.; Perotti, M.E.; Pavesi, G.; Horner, D. Comparative and phylogenetic analysis of alpha-L-fucosidase genes (2007), Gene, 392, 34-46.
[Rodriguez-Diaz 2011] Rodriguez-Diaz, J.; Monedero, V.; Yebra, M.J. Utilization of natural fucosylated oligosaccharides by three novel alpha-L-fucosidases from a probiotic Lactobacillus casei strain (2011), Appl. Environ. Microbiol., 77, 703-705.
[Benesova 2015] Benesova, E.; Lipovova, P.; Krejzova, J.; Kovalova, T.; Buchtova, P.; Spiwok, V.; Kralova, B. alpha-L-Fucosidase isoenzyme iso2 from Paenibacillus thiaminolyticus (2015), BMC Biotechnol., 15, 36 .
[Kovalova 2019] Kovalova, T.; Koval, T.; Benesova, E.; Vodickova, P.; Spiwok, V.; Lipovova, P.; Dohnalek, J. Active site complementation and hexameric arrangement in the GH family 29; a structure-function study of alpha-L-fucosidase isoenzyme 1 from Paenibacillus thiaminolyticus (2019), Glycobiology, 29, 59-73 .
[Fan 2016] Fan, S.; Zhang, H.; Chen, X.; Lu, L.; Xu, L.; Xiao, M. Cloning, characterization, and production of three alpha-L-fucosidases from Clostridium perfringens ATCC 13124 (2016), J. Basic Microbiol., 56, 347-357 .
[Lezyk 2016] Lezyk, M.; Jers, C.; Kjaerulff, L.; Gotfredsen, C.H.; Mikkelsen, M.D.; Mikkelsen, J.D. Novel alpha-L-fucosidases from a soil metagenome for production of fucosylated human milk oligosaccharides (2016), PLoS ONE, 11, e0147438 .
[Dong 2017] Dong, S.; Chang, Y.; Shen, J.; Xue, C.; Chen, F. Purification, expression and characterization of a novel alpha-L-fucosidase from a marine bacteria Wenyingzhuangia fucanilytica (2017), Protein Expr. Purif., 129, 9-17 .
[Zhou 2022] Zhou, W.; Jiang, H.; Liang, X.; Qiu, Y.; Wang, L.; Mao, X. Discovery and characterization of a novel alpha-L-fucosidase from the marine-derived Flavobacterium algicola and its application in 2-fucosyllactose production (2022), Food Chem., 369, 130942.